calendate biosynthesis (MetaCyc pathway; reactions matched in BKMS-react)

- linoleoyl-lipid DELTA9 conjugase (EC 1.14.19.14): [glycerolipid]-linoleate + dioxygen + reduced two electron carrier = [glycerolipid]-calendate + H2O + oxidized electron carrier
   note: natural substrates, generic
   ids: MetaCyc RXN-8411
Gene names in square brackets are Swiss-Prot proteins with that EC number.